Compound: n-Decanohydroxamic acid
KEGG compound C12889
Also called: Decanohydroxamic acid

Properties
Formula: C10H21NO2
Exact mass: 187.1572
Mol weight: 187.2792

Classification
Lipids > FA  Fatty acyls > FA00 Other Fatty Acyls

Comment
Same as: D01443

Cross-references
CAS: 2259-85-0
PubChem: 583278
ChEBI: 32350
LIPIDMAPS: LMFA00000007
NIKKAJI: J605.898A
